Depicts the proposed signaling pathway on the basis of information accrued by the current study and available literature
Clinical significance of Phosphatidyl Inositol Synthase overexpression in oral cancer. Jatinder Kaur, et al. BMC Cancer. 2010;10:168-168. PMC2873392, F9

Depicts the proposed signaling pathway on the basis of information accrued by the current study and available literature. PIS: Phosphatidylinositol Synthase, PI3K: Phosphatidylinositol 3 Kinase, PI: Phospatidyinositol, PDK1: Phosphoinositide-Dependent Protein Kinase 1, GSK3: Glycogen Synthase Kinase 3, PTEN: Phosphatase and Tensin homolog, AKT: v-Akt Murine Thymoma Viral Oncogene Homolog 1
